Organisms with evidence: Cicer arietinum, Medicago sativa, Trifolium pratense
Source: PlantCyc 17.0

Reactions in order:
1. UDP-α-D-glucose + formononetin => H+ + ononin + UDP (EC 2.4.1.170)
   enzyme: isoflavone-7-O-glucosyltransferase [Cicer arietinum], gene not recorded
   follows step 4
2. ononin + malonyl-CoA => formononetin-7-O-glucoside-6''-malonate + coenzyme A (EC 2.3.1.115)
   enzyme: isoflavone-7-O-glucoside-6''-O-malonyltranferase [Cicer arietinum], gene not recorded
   follows step 3
3. formononetin-7-O-glucoside-6''-malonate + H2O => H+ + malonate + ononin
   enzyme: isoflavone-7-O-glucoside-6''-O-malonate malonyltransferase [Cicer arietinum], gene not recorded; activated by D-isocitrate, malonate, succinate, citrate; inhibited by Hg2+, p-hydroxymercuribenzoate
4. ononin + H2O => formononetin + D-glucopyranose (EC 3.2.1.62)
   enzyme: isoflavone-7-O-glucoside β-glucosidase [Cicer arietinum], gene not recorded; inhibited by Hg2+
   enzyme: isoflavone-7-O-glucoside β-glucosidase [Glycine max], gene not recorded
   follows step 1
5. formononetin + dioxygen + a reduced [NADPH-hemoprotein reductase] => calycosin + H2O + an oxidized [NADPH-hemoprotein reductase] (EC 1.14.14.88)
   enzyme: isoflavone 3'-hydroxylase [Cicer arietinum], gene not recorded; inhibited by tetcyclacis, juglone, BAS 110
6. calycosin + a reduced [NADPH-hemoprotein reductase] + dioxygen => pseudobaptigenin + an oxidized [NADPH-hemoprotein reductase] + H2O (EC 1.14.19.63)
   enzyme: pseudobaptigenin synthase [Cicer arietinum], gene not recorded; inhibited by plumbagin, ketoconazole, juglone
7. pseudobaptigenin + a reduced [NADPH-hemoprotein reductase] + dioxygen => 2'-hydroxypseudobaptigenin + an oxidized [NADPH-hemoprotein reductase] + H2O (EC 1.14.14.89)
   enzyme: 4'-methoxyisoflavone 2'-hydroxylase [Zea mays], gene not recorded (protein Zm00001d034097_P001)
   enzyme: isoflavone 2'-hydroxylase [Medicago truncatula], encoded by CYP81E7; located in perinuclear space, endoplasmic reticulum
   enzyme: isoflavone 2'-hydroxylase [Cicer arietinum], encoded by CYP81E3
   enzyme: isoflavone 2'-hydroxylase [Glycyrrhiza glabra], encoded by CYP81E1
8. 2'-hydroxypseudobaptigenin + NADPH + H+ => (3R)-sophorol + NADP+ (EC 1.3.1.45)
   enzyme: isoflavone reductase [Pisum sativum], encoded by IFR
   enzyme: isoflavone reductase [Cicer arietinum], gene not recorded
9. (3R)-sophorol + NADPH + H+ => (3R,4R)-3-(6-hydroxy-1,3-benzodioxol-5-yl)-3,4-dihydro-2H-chromene-4,7-diol + NADP+ (EC 1.1.1.348)
   enzyme: pterocarpan synthase [Cicer arietinum], gene not recorded
10. (3R,4R)-3-(6-hydroxy-1,3-benzodioxol-5-yl)-3,4-dihydro-2H-chromene-4,7-diol => (-)-maackiain + H2O (EC 4.2.1.139)
   no enzyme is linked to this step in the database
11. formononetin + a reduced [NADPH-hemoprotein reductase] + dioxygen => 2-hydroxyformononetin + an oxidized [NADPH-hemoprotein reductase] + H2O (EC 1.14.14.89)
   enzyme: isoflavone 2'-hydroxylase [Medicago truncatula], encoded by CYP81E7; located in perinuclear space, endoplasmic reticulum
   enzyme: 4'-methoxyisoflavone 2'-hydroxylase [Zea mays], gene not recorded (protein Zm00001d034095_P001)
   enzyme: isoflavone 2'-hydroxylase [Cicer arietinum], encoded by CYP81E3
   enzyme: isoflavone 2'-hydroxylase [Glycyrrhiza glabra], encoded by CYP81E1
12. 2-hydroxyformononetin + NADPH + H+ <=> (3R)-vestitone + NADP+ (EC 1.3.1.45)
   enzyme: isoflavone reductase [Medicago sativa], encoded by pIFRalf1
   enzyme: isoflavone reductase [Cicer arietinum], gene not recorded
13. (3R)-vestitone + NADPH + H+ => (3R,4R)-7,2'-dihydroxy-4'-methoxyisoflavanol + NADP+ (EC 1.1.1.348)
   enzyme: vestitone reductase [Medicago sativa], encoded by pVR1; inhibited by (3R)-vestitone
   enzyme: pterocarpan synthase [Cicer arietinum], gene not recorded
14. (3R,4R)-7,2'-dihydroxy-4'-methoxyisoflavanol => (-)-medicarpin + H2O (EC 4.2.1.139)
   enzyme: DMI dehydratase [Medicago sativa], gene not recorded

Genes (6): CYP81E7, CYP81E3, CYP81E1, IFR, pIFRalf1, pVR1

The pathway described above is: superpathway of formononetin derivative biosynthesis

Identifier: PWY-5717
Sub-pathways: formononetin conjugates interconversion; (-)-maackiain biosynthesis; (-)-medicarpin biosynthesis
References: PMID 7805842, 7866024, 11730862, 6639051
